MNXR135501: reaction in the MetaNetX namespace

Reaction: 3-cyano-L-alanine (MNXM1105116) = beta-aminopropionitrile (MNXM4482)
Not balanced or not checked.
Compounds:
- 3-cyano-L-alanine (MNXM1105116; chebi:77860), C4H6N2O2, charge 0, SMILES N#CC[C@H]([NH3+])C(=O)[O-]
- beta-aminopropionitrile (MNXM4482; chebi:27413), C3H6N2, charge 0, SMILES N#CCCN

The same reaction in each source database:
- ModelSEED rxn07121: L-3-Cyanoalanine = 3-Aminopropiononitrile
